MNXR145929: Pyruvate dehydrogenase (dihydrolipoamide) reversible

Reaction: acetyl-CoA (MNXM1104266) + (R)-dihydrolipoamide (MNXM1277) = CoA (MNXM727276) + S-Acetyldihydrolipoamide (MNXM730606)
Not balanced or not checked.
Compounds:
- acetyl-CoA (MNXM1104266; chebi:57288), C23H34N7O17P3S, charge -4, SMILES CC(=O)SCCNC(=O)CCNC(=O)[C@H](O)C(C)(C)COP(=O)([O-])OP(=O)([O-])OC[C@H]1O[C@@H](N2C=NC3=C2N=CN=C3N)[C@H](O)[C@@H]1OP(=O)([O-])[O-]
- (R)-dihydrolipoamide (MNXM1277; chebi:43711), C8H17NOS2, charge 0, SMILES NC(=O)CCCC[C@@H](S)CCS
- CoA (MNXM727276; chebi:57287), C21H32N7O16P3S, charge -4, SMILES CC(C)(COP(=O)([O-])OP(=O)([O-])OC[C@H]1O[C@@H](N2C=NC3=C2N=CN=C3N)[C@H](O)[C@@H]1OP(=O)([O-])[O-])[C@@H](O)C(=O)NCCC(=O)NCCS
- S-Acetyldihydrolipoamide (MNXM730606; biggM:adhlam)
EC numbers: 2.3.1.12 (dihydrolipoyllysine-residue acetyltransferase); 2.3.1.168 (dihydrolipoyllysine-residue (2-methylpropanoyl)transferase)

The same reaction in each source database:
- BiGG PDHbr (Pyruvate dehydrogenase (dihydrolipoamide) reversible): Acetyl-CoA + Dihydrolipoamide C8H17NOS2 = Coenzyme A + S-Acetyldihydrolipoamide
- BiGG PDHe2 (Pyruvatedehydrogenase(dihydrolipoamideS-acetyltransferase)): Acetyl-CoA + Dihydrolipoamide C8H17NOS2 = Coenzyme A + H+ + S-Acetyldihydrolipoamide
- BiGG PDHe2hr (Pyruvate dehydrogenase (dihydrolipoamide acetyltransferase), chloroplast): Acetyl-CoA + Dihydrolipoamide C8H17NOS2 = S-Acetyldihydrolipoamide + Coenzyme A
- BiGG PDHe2r (Pyruvate dehydrogenase (dihydrolipoamide acetyltransferase)): Acetyl-CoA + Dihydrolipoamide C8H17NOS2 = Coenzyme A + S-Acetyldihydrolipoamide
